asnovolin J + AH2 + O2 = asnovolin A + A + H2O
Rhea reaction RHEA:67052

Left side:
- asnovolin J: CHEBI:167683; formula C26H38O5, charge 0; SMILES COC(=O)[C@@H]1C(=O)C(C)=C2O[C@@]3(C[C@]2(C)[C@H]1C)[C@@H](C)CC[C@H]1C(C)(C)C(=O)CC[C@@]13C
- AH2 [hydrogen donor]: CHEBI:17499; formula H2R, charge 0; SMILES [H]*[H]
- O2 [dioxygen]: CHEBI:15379; formula O2, charge 0; SMILES O=O
Right side:
- asnovolin A: CHEBI:156459; formula C26H38O6, charge 0; SMILES COC(=O)[C@@H]1C(=O)C(C)=C2O[C@@]3(C[C@]2(C)[C@H]1C)[C@@H](C)CC[C@H]1C(C)(C)OC(=O)CC[C@@]13C
- A [hydrogen acceptor]: CHEBI:13193; formula R, charge 0; SMILES *
- H2O [water]: CHEBI:15377; formula H2O, charge 0; SMILES O
Reaction SMILES (left to right): [H][C@@]1(C(=O)OC)C(=O)C(C)=C2O[C@@]3(C[C@]2(C)[C@H]1C)[C@@H](C)CC[C@@]1([H])C(C)(C)C(=O)CC[C@]31C.[H]*[H].O=O>>[H][C@@]12CC[C@H](C)[C@@]3(C[C@@]4(C)C(=C(C)C(=O)[C@@H](C(=O)OC)[C@@H]4C)O3)[C@@]1(C)CCC(=O)OC2(C)C.*.[H]O[H]
Status: approved, chemically balanced.

Enzymes curated in Swiss-Prot (1 proteins, 1 organisms):
- Aspergillus novofumigatus (strain IBT 16806): nvfH, Chermesin D/asnovolin J monooxidase nvfH (A0A2I1BSU0; physiological direction left-to-right; experimental; PMID:29968715)

Literature: PMID:29968715
